Organism: Nostoc sp. (strain PCC 7120 / SAG 25.82 / UTEX 2576)

Member: tRNA (guanine-N(7)-)-methyltransferase, gene trmB (alr1845), UniProt Q8YVX4, EC 2.1.1.33
  guanosine(46) in tRNA + S-adenosyl-L-methionine = N(7)-methylguanosine(46) in tRNA + S-adenosyl-L-homocysteine [RHEA:42708]
  Function: Catalyzes the formation of N(7)-methylguanine at position 46 (m7G46) in tRNA.
  Evidence for the pathway: by sequence model

Pathway: N(7)-methylguanine-tRNA biosynthesis (trna modification) in Nostoc sp. (strain PCC 7120 / SAG 25.82 / UTEX 2576).
